Curated chemical-gene interactions, Comparative Toxicogenomics Database
Organism: Rattus norvegicus

The compound results in increased expression of protein:
- Fos (PMID 11755239)

Compound: Gastrins (MeSH D005755)
